Pathway: phospholipid metabolism
Organism: Jannaschia sp. (strain CCS1)

Class: Lipid metabolism

Member: Phosphate acyltransferase, gene plsX (Jann_1785), UniProt Q28RG0, EC 2.3.1.274
  a fatty acyl-[ACP] + phosphate = an acyl phosphate + holo-[ACP] [RHEA:42292]
  Location: Cytoplasm
  Function: Catalyzes the reversible formation of acyl-phosphate (acyl-PO(4)) from acyl-[acyl-carrier-protein] (acyl-ACP). This enzyme utilizes acyl-ACP as fatty acyl donor, but not acyl-CoA.
  Evidence for the pathway: by sequence model
Member: Glycerol-3-phosphate acyltransferase, gene plsY (Jann_3906), UniProt Q28KD9, EC 2.3.1.275
  an acyl phosphate + sn-glycerol 3-phosphate = a 1-acyl-sn-glycero-3-phosphate + phosphate [RHEA:34075]
  Location: Cell inner membrane; Multi-pass membrane protein
  Evidence for the pathway: by sequence model
